Data on one enzyme class from the literature (BRENDA)

Perpete, P.; Collin, S. Contribution of 3-methylthiopropionaldehyde to the worty flavor of alcohol-free beers (1999), J. Agric. Food Chem., 47, 2374-2378.
Organisms: Saccharomyces bayanus, Saccharomycodes ludwigii, [Candida] boidinii, Saccharomyces cerevisiae
Natural substrates and products: 3-methylbutanal + NAD(P)H <=> 3-methylbutanol + NAD(P)+ [Saccharomyces cerevisiae, [Candida] boidinii, Saccharomyces bayanus, Saccharomycodes ludwigii]
Substrates and products: 3-methylthiopropionaldehyde + NADPH + H+ -> 3-methylthiopropanol + NADP+ (specific substrate for Sacchaormyces cerevisiae, main contribution to the strong worty flavor of alcohol-free beer) [Saccharomyces cerevisiae]
Cofactors: NADH (less effective cofactor) [Saccharomyces cerevisiae, [Candida] boidinii, Saccharomyces bayanus, Saccharomycodes ludwigii]; NADPH (preferred cofactor) [Saccharomyces cerevisiae, [Candida] boidinii, Saccharomyces bayanus, Saccharomycodes ludwigii]
Localisation: cytosol [Saccharomyces cerevisiae]
Source tissue: cell culture [Saccharomyces cerevisiae, [Candida] boidinii, Saccharomyces bayanus, Saccharomycodes ludwigii]

Van Nedervelde, L.; Verlingen, V.; Philipp, D.; Debourg, A. Purificationa nd characterization of yeast 3-methyl butanal reductases involved in the removal of wort carbonyls during fermentation (1997), Proc. Congr. Eur. Brew. Conv., 26, 447-454.
Organisms: Saccharomyces cerevisiae
Natural substrates and products: 3-methylbutanal + NAD(P)H <=> 3-methylbutanol + NAD(P)+; acetaldehyde + NADPH + H+ <=> ethanol + NADP+; gluconate + NAD(P)H <=> D-glucose + NAD(P)+ (very low activity in both reduction and oxidation); glyceraldehyde + NAD(P)H -> glycerol + NAD(P)+
Substrates and products: 3-pyridine carboxaldehyde + NAD(P)H -> 3-pyridinemethanol + NAD(P)+ (highest activity); benzaldehyde + NAD(P)H -> benzyl alcohol + NAD(P)+ (high activity); diacetyl + NAD(P)H -> ? + NAD(P)+ (very low activity); furaldehyde + NAD(P)H -> furfuryl alcohol + NAD(P)+; hexanal + NADPH + H+ <=> hexanol + NADP+; methyl glyoxal + NAD(P)H -> ? + NAD(P)+ (low activity); octanal + NAD(P)H + H+ -> octanol + NAD(P)+; pentanal + NADPH <=> pentanol + NADP+
Inhibitors (-): 2-mercaptoethanol (6% inhibition at 10 mM); Ca2+ (9% inhibition at 0.1 mM); dithiothreitol (35% inhibition at 5 mM); glutathione (24% inhibition at 5 mM); KCl (16% inhibition at 0.2 M); Mg2+ (6% inhibition at 0.1 mM); NaCl (19% inhibition at 0.2 M); quercetin (78% inhibition at 0.1 mM); sodium valporate (5% inhibition at 1 mM); Zn2+ (28% inhibition at 0.1 mM)
Specific activity: 1.29 µmol/min/mg
Source tissue: cell culture
Purification: to homogeneity, chromatography techniques

Van Iersel, M.F.; Eppink, M.H.; van Berkel, W.J.; Rombouts, F.M.; Abee, T. Purification and characterization of a novel NADP-dependent branched-chain alcohol dehydrogenase from Saccharomyces cerevisiae (1997), Appl. Environ. Microbiol., 63, 4079-4082.
Organisms: Saccharomyces cerevisiae
Natural substrates and products: 3-methylbutanal + NAD(P)H <=> 3-methylbutanol + NAD(P)+; acetaldehyde + NADPH + H+ <=> ethanol + NADP+
Substrates and products: 2,3-pentanedione + NAD(P)H -> ? + NAD(P)+ (very low activity); 2-methylbutanal + NAD(P)H <=> 2-methylbutanol + NAD(P)+; 3-methylbutanal + NADH + H+ <=> 3-methylbutanol + NAD+; benzaldehyde + NAD(P)H -> benzyl alcohol + NAD(P)+ (20-50% of the activity with 3-methylbutanal for aromatic aldehydes); butanal + NAD(P)H + H+ <=> butanol + NAD(P)+; diacetyl + NAD(P)H -> ? + NAD(P)+ (very low activity); furaldehyde + NAD(P)H -> furfuryl alcohol + NAD(P)+ (20-50% of the activity with 3-methylbutanal for aromatic aldehydes); heptanal + NADPH <=> heptanol + NADP+ (preference for long and branched-chain substrates with up to seven carbon atoms); hexanal + NADPH + H+ <=> hexanol + NADP+; p-anisaldehyde + NAD(P)H -> p-anisalcohol + NAD(P)+ (20-50% of the activity with 3-methylbutanal for aromatic aldehydes); pentanal + NADPH <=> pentanol + NADP+; propanal + NAD(P)H + H+ <=> propanol + NAD(P)+; trans-2-hexenol + NADP+ -> trans-2-hexenal + NADPH
Cofactors: NADH; NADPH (preferred cofactor)
Activators (+): KCl (5-6fold increasing activity for NADPH-dependent activity at 0.2 M); NaCl (5-6fold increasing activity for NADPH-dependent activity at 0.2 M)
Inhibitors (-): 2-methylbutanal (presence of NADPH, Ki: 2.74 mM, presence of NADH, Ki: 4.61 mM); 3-Methylbutanal (presence of NADPH, Ki: 7.14 mM, presence of NADH, Ki: 253 mM); Butanal (presence of NADPH, Ki: 16.6 mM); Heptanal (presence of NADPH, Ki: 0.88 mM, presence of NADH, Ki: 1.17 mM); hexanal (presence of NADPH, Ki: 0.79 mM, presence of NADH, Ki: 2.8 mM); KCl (5-6fold decreasing activity at 0.2 M for NADH-dependent activity); NaCl (5-6fold decreasing activity at 0.2 M for NADH-dependent activity); NADP+ (complete inhibition at a 6.7fold excess of NADP+ in a reduction assay with 0.15 mM NADH); pentanal (presence of NADPH, Ki: 3.9 mM, presence of NADH, Ki: 13.9 mM); propanal (presence of NADPH, Ki: 46.6 mM)
KM: 0.02 mM for NADPH; 0.16 mM for pentanal (presence of NADPH); 0.18 mM for hexanal (presence of NADPH); 0.21 mM for 3-Methylbutanal (presence of NADPH); 0.27 mM for Heptanal (presence of NADPH); 0.83 mM for hexanal (presence of NADH); 1.22 mM for Hexanol (presence of NADP+); 1.69 mM for trans-2-hexenol (presence of NADP+); 1.7 mM for NADH; 1.85 mM for 2-methylbutanal (presence of NADPH); 1.89 mM for 3-Methylbutanal (presence of NADH); 2.76 mM for Butanal (presence of NADPH); 3.01 mM for pentanal (presence of NADH); 4.25 mM for Heptanal (presence of NADH); 17.7 mM for 2-methylbutanal (presence of NADH); 23.1 mM for Butanal (presence of NADH); 27 mM for propanal (presence of NADH); 38.9 mM for propanal (presence of NADPH); 158 mM for acetaldehyde (presence of NADPH)
kcat: 2.55 s-1 for Hexanol (in the presence of NADP+); 5.6 s-1 for acetaldehyde (in the presence of NADPH); 14 s-1 for trans-2-hexenol (in the presence of NADP+); 47.3 s-1 for Butanal (presence of NADH); 50.1 s-1 for hexanal (presence of NADH); 55 s-1 for propanal (presence of NADPH); 56.6 s-1 for pentanal (presence of NADPH); 57 s-1 for Butanal (presence of NADPH); 71.1 s-1 for hexanal (presence of NADPH); 72.9 s-1 for Heptanal (presence of NADPH); 74.9 s-1 for 3-Methylbutanal (presence of NADPH); 81.6 s-1 for pentanal (presence of NADH); 84 s-1 for propanal (presence of NADH); 91.8 s-1 for 3-Methylbutanal (presence of NADH); 92.3 s-1 for 2-methylbutanal (presence of NADH); 101 s-1 for Heptanal (presence of NADH); 113 s-1 for 2-methylbutanal (presence of NADPH)
Specific activity: 61.6 µmol/min/mg (in the presence of NADPH); 93.9 µmol/min/mg (in the presence of NADH)
Source tissue: cell culture
Subunits: monomer (1 * 37000, SDS-PAGE)
Molecular weight: 37000 Da (gel filtration)
pH optimum: 6-7 (NADH-dependent activity, highest activity at low ionic strength); 8.5 (NADPH-dependent activity, highest activity at high ionic strength)
Purification: to homogeneity, chromatography techniques
Application: nutrition (essential in removal of the worthy off-flavours in beer during fermentation)

Hauser, M.; Horn, P.; Tournu, H.; Hauser, N.C.; Hoheisel, J.D.; Brown, A.J.; Dickinson, J.R. A transcriptome analysis of isoamyl alcohol-induced filamentation in yeast reveals a novel role for Gre2p as isovaleraldehyde reductase (2007), FEMS Yeast Res., 7, 84-92.
Organisms: Saccharomyces cerevisiae
Natural substrates and products: isovaleraldehyde + NADPH + H+ <=> isoamyl alcohol + NADP+ (important role in the suppression of filamentation in response to isoamyl alcohol/isovaleraldehyde)
Substrates and products: enzyme displays also NADPH dependent methylglyoxal reductase activity (EC 1.1.1.283)
Cofactors: NADP+; NADPH
Variants: creation of a knockout mutant that forms large, invasive filaments

Breicha, K.; Mueller, M.; Hummel, W.; Niefind, K. Crystallization and preliminary crystallographic analysis of Gre2p, an NADP(+)-dependent alcohol dehydrogenase from Saccharomyces cerevisiae (2010), Acta Crystallogr. Sect. F, 66, 838-841.
Organisms: Saccharomyces cerevisiae
Crystal structure: in complex with NADP, to 3.2 A resolution. Monoclinic space group P21, two Gre2 protomers per asymmetric unit
Cloning: expression in Escherichia coli

Guo, P.C.; Bao, Z.Z.; Ma, X.X.; Xia, Q.; Li, W.F. Structural insights into the cofactor-assisted substrate recognition of yeast methylglyoxal/isovaleraldehyde reductase Gre2 (2014), Biochim. Biophys. Acta, 1844, 1486-1492.
Organisms: Saccharomyces cerevisiae
Substrates and products: 3-methylbutanal + NAD(P)H + H+ <=> 3-methylbutanol + NAD(P)+
KM: 0.12 mM for 3-Methylbutanal (mutant Y198F, pH 7.5, 30°C); 0.14 mM for 3-Methylbutanal (wild-type, pH 7.5, 30°C); 0.18 mM for 3-Methylbutanal (mutant F132A, pH 7.5, 30°C); 0.2 mM for 3-Methylbutanal (mutant V162A, pH 7.5, 30°C); 0.23 mM for 3-Methylbutanal (mutant Y128F, pH 7.5, 30°C); 0.67 mM for 3-Methylbutanal (mutant Y128A, pH 7.5, 30°C); 4.1 mM for 3-Methylbutanal (mutant Y198A, pH 7.5, 30°C); 11.1 mM for 3-Methylbutanal (mutant F85A, pH 7.5, 30°C)
kcat: 1.4 s-1 for 3-Methylbutanal (mutant Y128A, pH 7.5, 30°C); 5.9 s-1 for 3-Methylbutanal (mutant F85A, pH 7.5, 30°C); 9.3 s-1 for 3-Methylbutanal (mutant Y198A, pH 7.5, 30°C); 15.5 s-1 for 3-Methylbutanal (mutant Y198F, pH 7.5, 30°C); 23.2 s-1 for 3-Methylbutanal (wild-type, pH 7.5, 30°C); 38.9 s-1 for 3-Methylbutanal (mutant Y128F, pH 7.5, 30°C); 52.6 s-1 for 3-Methylbutanal (mutant V162A, pH 7.5, 30°C); 62.4 s-1 for 3-Methylbutanal (mutant F132A, pH 7.5, 30°C)
kcat/KM: 0.53 mM-1 s-1 for 3-Methylbutanal (mutant F85A, pH 7.5, 30°C); 2.1 mM-1 s-1 for 3-Methylbutanal (mutant Y128A, pH 7.5, 30°C); 2.3 mM-1 s-1 for 3-Methylbutanal (mutant Y198A, pH 7.5, 30°C); 126.3 mM-1 s-1 for 3-Methylbutanal (mutant Y198F, pH 7.5, 30°C); 161 mM-1 s-1 for 3-Methylbutanal (wild-type, pH 7.5, 30°C); 166.6 mM-1 s-1 for 3-Methylbutanal (mutant Y128F, pH 7.5, 30°C); 261.5 mM-1 s-1 for 3-Methylbutanal (mutant V162A, pH 7.5, 30°C); 342.7 mM-1 s-1 for 3-Methylbutanal (mutant F132A, pH 7.5, 30°C)
Variants: F132A (about 200% of wild-type activity); F85A (less than 0.5% of wild-type activity); L169L (complete loss of activity); S127A (complete loss of activity); V162A (about 150% of wild-type activity); V198A (about 1.5% of wild-type activity); Y128A (about 1.5% of wild-type activity); Y128F (activity similar to wild-type); Y165A (complete loss of activity); Y165F (complete loss of activity); Y198F (about 75% of wild-type activity)
Crystal structure: crystal structures in an apo-form at 2.00 A and NADPH-complexed form at 2.40 A resolution. Gre2 forms a homodimer, each subunit of which contains an N-terminal Rossmann-fold domain and a variable C-terminal domain, which participates in substrate recognition. The induced fit upon binding to the cofactor NADPH makes the two domains shift toward each other, producing an interdomain cleft that better fits the substrate
Cloning: expression in Escherichia coli

Warringer, J.; Blomberg, A. Involvement of yeast YOL151W/GRE2 in ergosterol metabolism (2006), Yeast, 23, 389-398.
Organisms: Saccharomyces cerevisiae
Function: physiological function in strains lacking Gre2 activity, which are subjected to environmental stress straining the cell membrane, growth is significantly and exclusively reduced. No compensatory mechanisms are activated due to loss of Gre2p during growth in favourable conditions (synthetic defined media, no stress), but a striking and highly specific induction of the ergosterol biosynthesis pathway, enzymes Erg10, Erg19 and Erg6, is observed in Gre2 mutant strains during growth in a stress conditions in which lack of Gre2 significantly affects growth. Mutant strains display vastly impaired tolerance exclusively to agents targeting the ergosterol biosynthesis

Guo, P.C.; Bao, Z.Z.; Ma, X.X.; Xia, Q.; Li, W.F. Structural insights into the cofactor-assisted substrate recognition of yeast methylglyoxal/isovaleraldehyde reductase Gre2 (2014), Biochim. Biophys. Acta, 1844, 1486-1492 .
Organisms: Saccharomyces cerevisiae
Substrates and products: 3-methylbutanal + NAD(P)H + H+ <=> 3-methylbutanol + NAD(P)+
KM: 0.12 mM for 3-Methylbutanal (mutant Y198F, pH 7.5, 30°C); 0.14 mM for 3-Methylbutanal (wild-type, pH 7.5, 30°C); 0.18 mM for 3-Methylbutanal (mutant F132A, pH 7.5, 30°C); 0.2 mM for 3-Methylbutanal (mutant V162A, pH 7.5, 30°C); 0.23 mM for 3-Methylbutanal (mutant Y128F, pH 7.5, 30°C); 0.67 mM for 3-Methylbutanal (mutant Y128A, pH 7.5, 30°C); 4.1 mM for 3-Methylbutanal (mutant Y198A, pH 7.5, 30°C); 11.1 mM for 3-Methylbutanal (mutant F85A, pH 7.5, 30°C)
kcat: 1.4 s-1 for 3-Methylbutanal (mutant Y128A, pH 7.5, 30°C); 5.9 s-1 for 3-Methylbutanal (mutant F85A, pH 7.5, 30°C); 9.3 s-1 for 3-Methylbutanal (mutant Y198A, pH 7.5, 30°C); 15.5 s-1 for 3-Methylbutanal (mutant Y198F, pH 7.5, 30°C); 23.2 s-1 for 3-Methylbutanal (wild-type, pH 7.5, 30°C); 38.9 s-1 for 3-Methylbutanal (mutant Y128F, pH 7.5, 30°C); 52.6 s-1 for 3-Methylbutanal (mutant V162A, pH 7.5, 30°C); 62.4 s-1 for 3-Methylbutanal (mutant F132A, pH 7.5, 30°C)
kcat/KM: 0.53 mM-1 s-1 for 3-Methylbutanal (mutant F85A, pH 7.5, 30°C); 2.1 mM-1 s-1 for 3-Methylbutanal (mutant Y128A, pH 7.5, 30°C); 2.3 mM-1 s-1 for 3-Methylbutanal (mutant Y198A, pH 7.5, 30°C); 126.3 mM-1 s-1 for 3-Methylbutanal (mutant Y198F, pH 7.5, 30°C); 161 mM-1 s-1 for 3-Methylbutanal (wild-type, pH 7.5, 30°C); 166.6 mM-1 s-1 for 3-Methylbutanal (mutant Y128F, pH 7.5, 30°C); 261.5 mM-1 s-1 for 3-Methylbutanal (mutant V162A, pH 7.5, 30°C); 342.7 mM-1 s-1 for 3-Methylbutanal (mutant F132A, pH 7.5, 30°C)
Variants: F132A (about 200% of wild-type activity); F85A (less than 0.5% of wild-type activity); L169L (complete loss of activity); S127A (complete loss of activity); V162A (about 150% of wild-type activity); V198A (about 1.5% of wild-type activity); Y128A (about 1.5% of wild-type activity); Y128F (activity similar to wild-type); Y165A (complete loss of activity); Y165F (complete loss of activity); Y198F (about 75% of wild-type activity)
Crystal structure: crystal structures in an apo-form at 2.00 A and NADPH-complexed form at 2.40 A resolution. Gre2 forms a homodimer, each subunit of which contains an N-terminal Rossmann-fold domain and a variable C-terminal domain, which participates in substrate recognition. The induced fit upon binding to the cofactor NADPH makes the two domains shift toward each other, producing an interdomain cleft that better fits the substrate
Cloning: expression in Escherichia coli

Ouyang, Y.; Li, Q.; Kuang, X.; Wang, H.; Wu, J.; Ayepa, E.; Chen, H.; Abrha, G.; Zhang, Z.; Li, X.; Ma, M. YMR152W from Saccharomyces cerevisiae encoding a novel aldehyde reductase for detoxification of aldehydes derived from lignocellulosic biomass (2021), J. Biosci. Bioeng., 131, 39-46 .
Organisms: Saccharomyces cerevisiae, Saccharomyces cerevisiae ATCC 204508
Natural substrates and products: 3-methylbutanal + NADPH + H+ <=> 3-methylbutanol + NADP+ [Saccharomyces cerevisiae]; 5-hydroxymethylfurfural + NADH + H+ <=> 2,5-dihydroxymethylfurane + NAD+ [Saccharomyces cerevisiae]; acetaldehyde + NADH + H+ <=> ethanol + NAD+ [Saccharomyces cerevisiae, Saccharomyces cerevisiae ATCC 204508]; benzaldehyde + NADPH + H+ <=> benzylalcohol + NADP+ [Saccharomyces cerevisiae, Saccharomyces cerevisiae ATCC 204508]; furfural + NADH + H+ <=> furfuryl alcohol + NAD+ [Saccharomyces cerevisiae, Saccharomyces cerevisiae ATCC 204508]; glycolaldehyde + NADH + H+ <=> ethylene glycol + NAD+ [Saccharomyces cerevisiae]
Substrates and products: 3-methylbutanal + NADPH + H+ <=> 3-methylbutanol + NADP+ (low activity) [Saccharomyces cerevisiae]; acetaldehyde + NADH + H+ <=> ethanol + NAD+ (best substrate) [Saccharomyces cerevisiae, Saccharomyces cerevisiae ATCC 204508]; benzaldehyde + NADPH + H+ <=> benzylalcohol + NADP+ (low activity) [Saccharomyces cerevisiae]; Ymr152wp catalyzes reactions for reduction of acetaldehyde, glycolaldehyde, furfural, and 5-hydroxymethylfurfural (HMF) when NADH is used as the cofactor. Besides, enzyme activity is detected for reduction of benzaldehyde (BZA) and 3-methylbutanal (MBA) when NADPH is used as the cofactor. Ymr152wp shows the highest specific enzyme activity (190.86 U/mg) for reduction of acetaldehyde, followed by glycolaldehyde (9.64 U/mg), furfural (5.05 U/mg), HMF (1.74 U/mg), BZA (1.12 U/mg), and MBA (0.74 U/mg). No activity with formaldehyde, propionaldehyde, butyraldehyde, glutaraldehyde, quinone, 1,2-naphthoquinone, 9,10-phenanthrenequinone, 4-benzoquinone, acetone, and acetylacetone, neither with NADH, nor with NADPH [Saccharomyces cerevisiae, Saccharomyces cerevisiae ATCC 204508]
Cofactors: NAD+ [Saccharomyces cerevisiae]; NADH [Saccharomyces cerevisiae]; NADP+ [Saccharomyces cerevisiae]; NADPH [Saccharomyces cerevisiae]
Metals and ions: Ca2+ (slight inhibition at 2 mM, slight activation at 0.5 mM, dependent on the substrate) [Saccharomyces cerevisiae]; Mg2+ (slight inhibition at 2 mM, slight activation at 0.5 mM, dependent on the substrate) [Saccharomyces cerevisiae]
Inhibitors (-): 2-mercaptoethanol (inhibition level depends on the substrate used, about 40% inhibition at 10 mM) [Saccharomyces cerevisiae]; Ag+ [Saccharomyces cerevisiae]; Al3+ [Saccharomyces cerevisiae]; Ca2+ (slight inhibition at 2 mM, slight activation at 0.5 mM, dependent on the substrate) [Saccharomyces cerevisiae]; Co2+ [Saccharomyces cerevisiae]; Cu2+ [Saccharomyces cerevisiae]; Fe3+ [Saccharomyces cerevisiae]; KCl [Saccharomyces cerevisiae]; Mg2+ (slight inhibition at 2 mM, slight activation at 0.5 mM, dependent on the substrate) [Saccharomyces cerevisiae]; Mn2+ [Saccharomyces cerevisiae]; the strength of inhibition by metal ions depends on the substrate used, overview [Saccharomyces cerevisiae]; NaCl [Saccharomyces cerevisiae]; Ni2+ [Saccharomyces cerevisiae]; Zn2+ [Saccharomyces cerevisiae]
KM: 0.74 mM for acetaldehyde (pH 7.0, 30°C) [Saccharomyces cerevisiae]; 16.11 mM for glycolaldehyde (pH 7.0, 30°C) [Saccharomyces cerevisiae]; 97.37 mM for furfural (pH 7.0, 30°C) [Saccharomyces cerevisiae]
kcat: 15.44 s-1 for glycolaldehyde (pH 7.0, 30°C) [Saccharomyces cerevisiae]; 36.9 s-1 for furfural (pH 7.0, 30°C) [Saccharomyces cerevisiae]; 313.14 s-1 for acetaldehyde (pH 7.0, 30°C) [Saccharomyces cerevisiae]
kcat/KM: 0.39 mM-1 s-1 for furfural (pH 7.0, 30°C) [Saccharomyces cerevisiae]; 0.96 mM-1 s-1 for glycolaldehyde (pH 7.0, 30°C) [Saccharomyces cerevisiae]; 423.16 mM-1 s-1 for acetaldehyde (pH 7.0, 30°C) [Saccharomyces cerevisiae]
Specific activity: 0.74 µmol/min/mg (substrate 3-methylbutanal, pH 7.0, 30°C) [Saccharomyces cerevisiae]; 1.12 µmol/min/mg (substrate benzaldehyde, pH 7.0, 30°C) [Saccharomyces cerevisiae]; 1.74 µmol/min/mg (substrate 5-hydroxymethylfurfural, pH 7.0, 30°C) [Saccharomyces cerevisiae]; 5.05 µmol/min/mg (substrate furfural, pH 7.0, 30°C) [Saccharomyces cerevisiae]; 9.64 µmol/min/mg (substrate glycolaldehyde, pH 7.0, 30°C) [Saccharomyces cerevisiae]; 190.86 µmol/min/mg (substrate acetaldegyde, pH 7.0, 30°C) [Saccharomyces cerevisiae]
Function: evolution (phylogenetic analysis indicates that Ymr152wp and selected proteins similar to Ymr152wp are classified into the MDR family, which is close to the QOR subfamily and the LTD subfamily, but is far from the zinc-containing subfamilies of the ADH subfamily, the CADH subfamily, and the YADH subfamily in the genetic tree) [Saccharomyces cerevisiae]
Localisation: endoplasmic reticulum [Saccharomyces cerevisiae]; lipid droplet [Saccharomyces cerevisiae]
pH optimum: 5-6 (optimum pH of Ymr152wp is acidic at pH 5.0-6.0, but this enzyme is more stable in alkaline conditions at pH 8.0, relative activity of Ymr152wp drops quickly under alkaline conditions from pH 7.0 to pH 9.0. The highest enzyme activity of Ymr152wp is observed at pH 5.5 with furfural as substrate, 15% of maximal activity at pH 9.0, 40% at pH 6.5. The optimum pH for reduction of glycolaldehyde is pH 6.0.showing more than 80% of its maximal enzyme activity at pH 4.5-8.5) [Saccharomyces cerevisiae]
Temperature optimum: 25-30 °C [Saccharomyces cerevisiae]
Temperature range: 20-50 °C (70% of maximal activity at 20°C, maximal activity at 25-30°C, low activity at 60°C) [Saccharomyces cerevisiae]
pH stability: 8 (optimum pH of Ymr152wp is acidic at pH 5.0-6.0, but this enzyme is more stable in alkaline conditions at pH 8.0) [Saccharomyces cerevisiae]
Thermal stability: 60 °C (Ymr152wp completely loses its catalytic activities for reduction of furfural after incubation at 60°C for 15 min, and for reduction of acetaldehyde and glycolaldehyde after incubation at 60°C for 30 min) [Saccharomyces cerevisiae]
Cloning: gene YMR152W, sequence comparison and phylogenetic analysis [Saccharomyces cerevisiae]

Enzyme: EC 1.1.1.265: 3-methylbutanal reductase.
Synonyms: 3-methylbutyraldehyde reductase, aldehyde reductase, bcADH, branched-chain alcohol dehydrogenase, Gre2, GRE2 gene product, Gre2p, isoamylaldehyde reductase, isopentanal reductase, isovaleral reductase, isovaleraldehyde reductase, More, protein YIM1, YIM1, YMR152W, Ymr152wp, YOL151W, YOL151w gene product
BRENDA pathways: degradation of sugar acids; ethanol fermentation; leucine metabolism; lipid metabolism; propanol degradation
MetaCyc pathways: (S)-propane-1,2-diol degradation; 3-methylbutanol biosynthesis (engineered); D-galacturonate degradation IV; L-isoleucine degradation II; L-leucine degradation III; acetaldehyde biosynthesis I; acetylene degradation (anaerobic); butanol and isobutanol biosynthesis (engineered); cytidine-5'-diphosphate-glycerol biosynthesis; detoxification of reactive carbonyls in chloroplasts; ethanol degradation I; ethanol degradation II; ethanolamine utilization; ethylene glycol degradation; heterolactic fermentation; mixed acid fermentation; pyruvate fermentation to butanol I; pyruvate fermentation to butanol II (engineered); pyruvate fermentation to ethanol I; pyruvate fermentation to ethanol II; pyruvate fermentation to ethanol III; salicin biosynthesis; salicortin biosynthesis; superpathway of fermentation (Chlamydomonas reinhardtii); toluene degradation to benzoate; traumatin and (Z)-3-hexen-1-yl acetate biosynthesis
KEGG pathways: Biosynthesis of secondary metabolites; Butanoate metabolism; Fatty acid degradation; Glycerolipid metabolism; Glycolysis / Gluconeogenesis; Glyoxylate and dicarboxylate metabolism; Microbial metabolism in diverse environments; Propanoate metabolism; Pyruvate metabolism
Perpete 1999, Protein: brewer's yeast [Saccharomyces cerevisiae]
Van Nedervelde 1997, Protein: brewer's yeast
Van Iersel 1997, Protein: brewer's yeast
Van Iersel 1997, Names used: bcADH; branched-chain alcohol dehydrogenase
Hauser 2007, Protein: wild type strains IWD72 and BY4741 and enzyme knockout mutants, knockout mutant forms large, invasive filaments, activity increases at 5-6 h of cultivation in the presence of 0.5% isoamyl alcohol and then quickly declines to become undetectable after 8 h
Hauser 2007, Names used: GRE2 gene product; Gre2p; isovaleraldehyde reductase; enzyme displays also NADPH dependent methylglyoxal reductase activity (EC 1.1.1.283); YOL151w gene product
Breicha 2010, Protein: GRE2 (Q12068)
Breicha 2010, Names used: Gre2
Guo 2014a, Protein: GRE2 (Q12068) (cf. EC 1.1.1.283)
Guo 2014a, Names used: Gre2
Warringer 2006, Protein: GRE2 (Q12068)
Warringer 2006, Names used: Gre2; YOL151W
Guo 2014b, Protein: GRE2 (Q12068) (cf. EC 1.1.1.283)
Guo 2014b, Names used: Gre2
Ouyang 2021, Protein: YIM1 (P28625) [Saccharomyces cerevisiae, Saccharomyces cerevisiae ATCC 204508]
Ouyang 2021, Names used: aldehyde reductase [Saccharomyces cerevisiae]; protein YIM1 [Saccharomyces cerevisiae]; YIM1 [Saccharomyces cerevisiae]; YMR152W [Saccharomyces cerevisiae]; Ymr152wp [Saccharomyces cerevisiae]